3'-Hydroxyflavanone (cpd10898) in ModelSEED biochemistry

formula C15H12O3, charge 0, mass 240.0; SMILES O=C1CC(c2cccc(O)c2)Oc2ccccc21; InChIKey JVSPTYZZNUXJHN-UHFFFAOYSA-N

KEGG C15204

Formed in:
- NADPH + O2 + H+ + Flavanone => H2O + NADP + 3'-Hydroxyflavanone (rxn05097, EC 1.14.13.88)
- NADPH + O2 + H+ + (2S)-Flavanone => H2O + NADP + 3'-Hydroxyflavanone (rxn15676, EC 1.14.13.88)
Consumed in:
- NADPH + O2 + H+ + 3'-Hydroxyflavanone => H2O + NADP + 3',5'-Dihydroxyflavanone (rxn05098, EC 1.14.13.88)